# heme transport system membrane component
KEGG ortholog K25116
Symbol: isdD

## Functional classification
* KEGG Orthology (KO) > Brite Hierarchies > Protein families: signaling and cellular processes > Transporters
* Transporters > ABC transporters, prokaryotic type > Metallic cation, iron-siderophore and vitamin B12 transporters > Heme transporter

## Cross-references
* TC: 3.A.1.14

## References
* Zhu H et al. Pathway for heme uptake from human methemoglobin by the iron-regulated surface determinants system of Staphylococcus aureus. J Biol Chem 283:18450-60 (2008) PMID:18467329
* Taylor JM and Heinrichs DE. Transferrin binding in Staphylococcus aureus: involvement of a cell wall-anchored protein. Mol Microbiol 43:1603-14 (2002) PMID:11952908
